# mhpABCDFE

Organism: Escherichia coli K-12 MG1655
Source: RegulonDB 14.5
Location: 368611-374881, forward strand
Promoter sequences: the transcription start is the capital letter

Genes in order:
1. mhpA (b0347): 3-(3-hydroxyphenyl)propanoate hydroxylase
2. mhpB (b0348): 3-carboxyethylcatechol 2,3-dioxygenase
3. mhpC (b0349): 2-hydroxy-6-ketonona-2,4-dienedioate hydrolase
4. mhpD (b0350): 2-hydroxypentadienoate hydratase
5. mhpF (b0351): acetaldehyde dehydrogenase (acetylating) MhpF
6. mhpE (b0352): 4-hydroxy-2-oxovalerate aldolase

Transcription units:
- mhpA, mhpB, mhpC, mhpD, mhpF, mhpE, from promoter mhpAp (sigma70), start -92 from mhpA, sequence cctggtgcacattcgggcatgttttgattgtagccgaaaacacccttcctatactgagcgCacaataaaaaatcatttaca; activated by CRP-cyclic-AMP, MhpR-3-(3-hydroxyphenyl)propanoate. Weak evidence, PMID 9098055.
